NPBWR2: pathway-derived functional interactions
Reactome functional interaction network. Organism: Homo sapiens.

- NPBWR2 is functionally linked, without direction, to [same complex, shared input] GNAI1, GNAI2, GNAI3, GNAT3, GNB1, GNG2, NPB, NPW.
- NPBWR2 is inhibited by (-) [inhibition] GPSM1, GPSM3.